A biochemical reaction

Equation
S-Adenosyl-L-methionine + 2-Methoxy-6-all-trans-polyprenyl-1,4-benzoquinol <=> S-Adenosyl-L-homocysteine + 5-Methoxy-2-methyl-3-(all-trans-polyprenyl)benzene-1,4-diol

Compounds
S-Adenosyl-L-methionine (C00019, C15H22N6O5S)
S-Adenosyl-L-homocysteine (C00021, C14H20N6O5S)
2-Methoxy-6-all-trans-polyprenyl-1,4-benzoquinol (C19858, C12H16O3(C5H8)n)
5-Methoxy-2-methyl-3-(all-trans-polyprenyl)benzene-1,4-diol (C19859, C13H18O3(C5H8)n)

Substrate-product pairs
S-Adenosyl-L-methionine / S-Adenosyl-L-homocysteine (RC00003)
2-Methoxy-6-all-trans-polyprenyl-1,4-benzoquinol / 5-Methoxy-2-methyl-3-(all-trans-polyprenyl)benzene-1,4-diol (RC01662)

Pathways
Ubiquinone and other terpenoid-quinone biosynthesis (map00130)
Metabolic pathways (map01100)
Biosynthesis of secondary metabolites (map01110)
Biosynthesis of cofactors (map01240)

Modules
Ubiquinone biosynthesis, prokaryotes, chorismate (+ polyprenyl-PP) => ubiquinol (M00117)
Ubiquinone biosynthesis, eukaryotes, 4-hydroxybenzoate + polyprenyl-PP => ubiquinone (M00128)
Ubiquinone biosynthesis, O2-independent, prokaryotes, chorismate (+ polyprenyl-PP) => ubiquinol (M00989)

Name of this reaction: S-adenosyl-L-methionine:2-methoxy-6-all-trans-polyprenyl-1,4-benzoquinol 5-C-methyltransferase
KEGG reaction R09737

Enzymes
2-methoxy-6-polyprenyl-1,4-benzoquinol methylase (EC 2.1.1.201)

Orthologs
demethylmenaquinone methyltransferase / 2-methoxy-6-polyprenyl-1,4-benzoquinol methylase (ubiE, K03183): E. coli ubiE
2-methoxy-6-polyprenyl-1,4-benzoquinol methylase (COQ5, K06127): human COQ5; budding yeast COQ5; Arabidopsis AT5G57300

Comment
general reaction

Cross-references
RHEA: 28289
